5,12-naphthacenequinone
Danio rerio, Comparative Toxicogenomics Database, MeSH C468646

5,12-naphthacenequinone results in increased expression of protein:
- cyp1a (PMID 23684558)

Effects on cell and tissue processes:
- 5,12-naphthacenequinone affects chemosensory behavior, in Embryo, Nonmammalian (PMID 29094189)
- 5,12-naphthacenequinone affects optomotor response, in Embryo, Nonmammalian (PMID 29094189)
